Ortholog: alginate biosynthesis protein AlgK
KEGG ortholog K19292
Symbol: algK

Functional classification:
- KEGG Orthology (KO) > Not Included in Pathway or Brite > Unclassified: metabolism > Glycan metabolism

Genes in model organisms:
- Pseudomonas aeruginosa PAO1: algK

Cross-references:
- COG: COG0790

References:
- Jain S and Ohman DE. Deletion of algK in mucoid Pseudomonas aeruginosa blocks alginate polymer formation and results in uronic acid secretion. J Bacteriol 180:634-41 (1998) PMID:9457868
